Pathway figure: Post-transcriptional responses to amyloidB in neurovascular units in cerebral amyloid angiopathy
Paper: Transcriptional and post-transcriptional responses to amyloid-β in cerebral amyloid angiopathy. Barend W Florijn, et al. J Cereb Blood Flow Metab. 2025 Nov;45(11). PMC12331648, F3
Automatic matches of the figure's words to Homo sapiens gene names (unchecked): MIR298, BACE1, APP, ADAM10

Caption: Post-transcriptional responses to amyloid-β in neurovascular units in cerebral amyloid angiopathy. Left panel depicts that loss of microRNA function in neurons promotes the amyloidogenic pathway by disrupting BACE1 inhibition. Right panel indicates that gain of microRNA function in neurons suppresses ADAM10 expression, thereby inactivating the non-amyloidogenic pathway and resulting in elevated Aβ production
